Type: protein
Organism: Homo sapiens

Targets:
- [this protein] is a component of RNA Polymerase I (complex). PMID 22260999
- [this protein] is a component of RNA Polymerase II (complex). PMID 9852112
- [this protein] is a component of RNA Polymerase III (complex). PMID 12391170

Regulator: POLR2K
Identifier: P53803
Protein name: DNA-directed RNA polymerases I, II, and III subunit RPABC4